MNXR186726: reaction in the MetaNetX namespace

Reaction: 4alpha-carboxy-5alpha-cholesta-7,24-dien-3beta-ol + 2 FERRICYTOCHROME-B5 + H2O = 4alpha-formyl-5alpha-cholest-7,24-dien-3beta-ol + 2 FERROCYTOCHROME-B5 + O2
Not balanced or not checked.
Compounds:
- 4alpha-carboxy-5alpha-cholesta-7,24-dien-3beta-ol (MNXM10247; metacycM:CPD-12928), C28H43O3, charge -1, SMILES CC(C)=CCC[C@@H](C)[C@H]1CC[C@H]2C3=CC[C@H]4[C@H](C(=O)[O-])[C@@H](O)CC[C@]4(C)[C@H]3CC[C@]12C
- FERRICYTOCHROME-B5 (MNXM726595; seedM:cpd27029), C34H30FeN4O4*, charge -1, SMILES [*][Fe-]123N4C5=CC6=C(C=C)C(C)=C(C=C7C(C)=C(CCC(=O)[O-])C(=[N+]71)[CH+]C1=C(CCC(=O)[O-])C(C)=C(C=C4C(C=C)=C5C)N12)N63
- H2O (WATER; mnx:WATER), H2O, charge 0, SMILES [H]O[H]
- 4alpha-formyl-5alpha-cholest-7,24-dien-3beta-ol (MNXM10254; metacycM:CPD-23714), C28H44O2, charge 0, SMILES CC(C)=CCC[C@@H](C)[C@H]1CC[C@H]2C3=CC[C@H]4[C@H](C=O)[C@@H](O)CC[C@]4(C)[C@H]3CC[C@]12C
- FERROCYTOCHROME-B5 (MNXM726613; seedM:cpd27031), C34H30FeN4O4*, charge -2, SMILES [*][Fe-2]123N4C5=CC6=C(C=C)C(C)=C(C=C7C(C)=C(CCC(=O)[O-])C(=[N+]71)[CH+]C1=C(CCC(=O)[O-])C(C)=C(C=C4C(C=C)=C5C)N12)N63
- O2 (MNXM735438; chebi:15379), O2, charge 0, SMILES O=O

The same reaction in each source database:
- ModelSEED rxn46175: O2 + H+ + 4alpha-formyl-5alpha-cholesta-7,24-dien-3beta-ol + 2 FERROCYTOCHROME-B5 = H2O + 4alpha-carboxy-5alpha-cholesta-7,24-dien-3beta-ol + 2 FERRICYTOCHROME-B5
